Protein: Hdgf (heparin binding growth factor)
Species: Rattus norvegicus
Database: PhosphoSitePlus regulatory sites
Protein type: Cytokine; Transcription regulation
UniProt: Q8VHK7

Modified sites with a known effect (1):
- S103 phosphorylation: KASGYQSsQKKSCAE | function: activity, induced | process: cell cycle regulation; cell growth, induced | PMID 21489262
